focal adhesion (focal adhesion complex)
Signalling relations curated in SPIKE. Organism: Homo sapiens.
focal adhesions
complex of more than 70 proteins, including ECM, integrin alpha, beta and structural proteins that link to actin

- Complex with members: OAS, ACTN3, PXN, BCAR1, ACTN4, PTK2, SPTAN1
- Downstream: focal adhesion inhibits (-) membrane blebbing [Mills 1999, PMID 10459006]
- Downstream: focal adhesion inhibits (-) cell detachment [van de Water 1999, PMID 10224094] [Chay 2002, PMID 11825902] [Levkau 1998, PMID 9463408] [Lesay 2001, PMID 11447317] [Shim 2001, PMID 11511102]